AzrR regulon
Shewanella woodyi ATCC 51908, RegPrecise 3

Biological process: Superoxide stress response
Effector: Paraquat
Regulator family: [Other]
Regulator locus tag: Swoo_1048
Regulog: AzrR - Shewanellaceae
Regulator type: Transcription factor
Regulation mode: repressor
Size: 4 genes in 2 operons
Method: comparative genomics reconstruction; positions are relative to the first gene's start codon

Regulated operons:
Operon azrR
  Site: CTTTACTAAGTAATGTAAAG at -104 (score 5.9)
  azrR (Swoo_1048): putative transcriptional regulator of azoreductase, AsnC family
Operon azr-Sden_0935-SO3586
  Site: CTTTACATTACTTAGTAAAG at -63 (score 5.9)
  azr (Swoo_1047): NADPH-dependent FMN reductase
  Sden_0935 (Swoo_1046): Glyoxalase/dioxygenase superfamily protein
  SO3586 (Swoo_1045): Glyoxalase family protein
